Pathway: glyoxylate cycle
Organism: Coprinopsis cinerea (strain Okayama-7 / 130 / ATCC MYA-4618 / FGSC 9003) (Inky cap fungus) (Hormographiella aspergillata)

Class: Carbohydrate metabolism

Sub-pathway: (S)-malate from isocitrate
Step 1 of 2: Isocitrate lyase, gene ACU-7, UniProt A8NR45, EC 4.1.3.1, 4.1.3.30
  D-threo-isocitrate = glyoxylate + succinate [RHEA:13245]
  (2S,3R)-3-hydroxybutane-1,2,3-tricarboxylate = pyruvate + succinate [RHEA:16809]
  Cofactors: Mg(2+)
  Location: Glyoxysome
  Function: Catalyzes the formation of succinate and glyoxylate from isocitrate, a key step of the glyoxylate cycle, which operates as an anaplerotic route for replenishing the tricarboxylic acid cycle. Required for growth on ethanol or acetate, but dispensable when fermentable carbon sources are available. Also acts on 2-methylisocitrate.
